Candidate Homo sapiens genes, from OCR of the figure and alias matching: FAS, FADD, EIF2A, ILK, APAF1

Caption: Effects of ARA on apoptotic death pathways. (A) (1) Treatment with ARA induces an increase in oxidative stress through the production of ROS and lipid peroxidation. This leads to elevated levels of MDA, 4-HNE, SOD, and GSH-PX activity. (2) Furthermore, the elevated ROS levels and intracellular calcium concentration activate the p38α MAPK and JNK1 pathways. (3) ARA also triggers ER stress, characterized by high levels of pXBP1 and phosphorylated eIF2α (p-eIF2α). (4) Another mechanism involves the accumulation of unmetabolized ARA, which activates the enzyme SMase, resulting in elevated ceramide levels—an important second messenger and potent activator of apoptosis. (5) These mechanisms collectively lead to the association of Bax protein with mitochondria, downregulation of Bcl-xL and Bcl-2, loss of mitochondrial membrane potential, release of cytochrome c from the mitochondria to the cytosol, and activation of caspase-9 and -3. (6) This cascade ultimately results in the breakdown of PPAR and DNA fragmentation. (B) (7) In the extrinsic pathway, ARA increases the expression of FAS, caspases-8, and -3. (C) On the other hand, ARA induces anti-apoptotic effects by activating survival and proliferation pathways, such as the Akt axis. (8) Additionally, 12-HETE triggers the activation of the ILK/NF-κB axis. (9) Another novel mechanism suggests that during apoptosis, active caspase-3 can activate ciPLA2, leading to the release of ARA and the production of PGE2. This abnormal activation of FAK promotes proliferation. Furthermore, downregulation of active caspases 3, 8, and 9 has been reported. ARA: Arachidonic acid. ROS: Reactive oxygen species. MDA: Malondialdehyde. 4-HNE: 4-hydroxy-2-nonenal. SOD: superoxide dismutase. GSH-PX: Glutathione peroxidase. p38α MAPK: p38α MAP Kinase. JNK1: c-Jun N-terminal kinase 1. ER: endoplasmic reticulum. pXBP1: processed form of XBP1. p-eIF2α: phosphorylated eukaryotic initiation factor-2α. SMase: sphingomyelinase. Bcl-xL: B-cell lymphoma-extra-large. Bcl-2: B-cell lymphoma 2. PPAR: Poly (ADP-ribose) polymerase. DNA: deoxyribonucleic acid. FAS: Fas cell surface death receptor. Akt: Protein kinase B. 12-HETE: 12-Hydroxyeicosatetraenoic acid. ILK: integrin-linked kinase. NF-κB: nuclear factor κB. ciPLA2: calcium-independent phospholipase A2. PGE2: Prostaglandin E2. FAK: Focal adhesion kinase
Paper: The Involvement of Polyunsaturated Fatty Acids in Apoptosis Mechanisms and Their Implications in Cancer. Mayra Montecillo-Aguado, et al. Int J Mol Sci. 2023 Jul;24(14). PMC10380946, F7
Pathway figure: ARA on apoptotic death pathways
